Organism: Azorhizobium caulinodans (strain ATCC 43989 / DSM 5975 / JCM 20966 / LMG 6465 / NBRC 14845 / NCIMB 13405 / ORS 571)

Sub-pathway: UDP from UMP (UMPK route)
Step 1 of 1: Uridylate kinase, gene pyrH (AZC_1695), UniProt A8I467, EC 2.7.4.22
  UMP + ATP = UDP + ADP [RHEA:24400]
  Regulation: Inhibited by UTP.
  Location: Cytoplasm
  Function: Catalyzes the reversible phosphorylation of UMP to UDP.
  Evidence for the pathway: by sequence model

Pathway: CTP biosynthesis via de novo pathway (pyrimidine metabolism) in Azorhizobium caulinodans (strain ATCC 43989 / DSM 5975 / JCM 20966 / LMG 6465 / NBRC 14845 / NCIMB 13405 / ORS 571).
